Isoquinoline alkaloid biosynthesis in an unnamed organism
Subsystem of hp26695 (BioModels MODEL2404260001), a genome-scale metabolic model of an unnamed organism. It holds 1 reaction and 1 gene.
The model assigns no subsystems; reactions are grouped by the KEGG pathway of their KEGG reaction, so a group may be only a fragment of its pathway.

1. Tyrosine transaminase, EC 2.6.1.1, 2.6.1.5, 2.6.1.57, 2.6.1.9
   2-Oxoglutarate + L-Tyrosine <=> 3-(4-Hydroxyphenyl)pyruvate + L-Glutamate  (cytosol)
   Genes: HP0672